MNXR182052: quinone reductase

Reaction: menaquinol-9 + NADP(+) = menaquinone-9 + H(+) + NADPH
Mass and charge balanced.
Compounds:
- menaquinol-9 (MNXM12234; chebi:84541), C56H82O2, charge 0, SMILES CC(C)=CCC/C(C)=C/CC/C(C)=C/CC/C(C)=C/CC/C(C)=C/CC/C(C)=C/CC/C(C)=C/CC/C(C)=C/CC/C(C)=C/CC1=C(C)C(O)=C2C=CC=CC2=C1O
- NADP(+) (MNXM5; chebi:58349), C21H25N7O17P3, charge -3, SMILES NC(=O)C1=CC=C[N+]([C@@H]2O[C@H](COP(=O)([O-])OP(=O)([O-])OC[C@H]3O[C@@H](N4C=NC5=C4N=CN=C5N)[C@H](OP(=O)([O-])[O-])[C@@H]3O)[C@@H](O)[C@H]2O)=C1
- menaquinone-9 (MNXM1368730; chebi:44147), C56H80O2, charge 0, SMILES CC(C)=CCC/C(C)=C/CC/C(C)=C/CC/C(C)=C/CC/C(C)=C/CC/C(C)=C/CC/C(C)=C/CC/C(C)=C/CC/C(C)=C/CC1=C(C)C(=O)C2=C(C=CC=C2)C1=O
- H(+) (MNXM1; mnx:PROTON), H, charge 1, SMILES [H+]
- NADPH (MNXM738702; chebi:57783), C21H26N7O17P3, charge -4, SMILES NC(=O)C1=CN([C@@H]2O[C@H](COP(=O)([O-])OP(=O)([O-])OC[C@H]3O[C@@H](N4C=NC5=C4N=CN=C5N)[C@H](OP(=O)([O-])[O-])[C@@H]3O)[C@@H](O)[C@H]2O)C=CC1
EC numbers: 1.6.5.2 (NAD(P)H dehydrogenase (quinone))

The same reaction in each source database:
- ModelSEED rxn36812 (quinone reductase; DT-diaphorase; NAD(P)H dehydrogenase; NAD(P)H dehydrogenase (quinone); NAD(P)H menadione reductase; NAD(P)H-quinone dehydrogenase; NAD(P)H-quinone oxidoreductase; NAD(P)H2 dehydrogenase (quinone); NAD(P)H: (quinone-acceptor)oxidoreductase; NAD(P)H: menadione oxidoreductase; NAD(P)H:(quinone-acceptor) oxidoreductase; NAD(P)H:quinone oxidoreductase; NADH-menadione reductase; NQO1; NQOR-RXN.c.metaexp.CPD-12126_CPD-9720_NADP_NADPH; QR1; dehydrogenase, reduced nicotinamide adenine dinucleotide (phosphate, quinone); diaphorase; flavoprotein NAD(P)H-quinone reductase; menadione oxidoreductase; menadione reductase; naphthoquinone reductase; p-benzoquinone reductase; phylloquinone reductase; reduced NAD(P)H dehydrogenase; reduced nicotinamide-adenine dinucleotide (phosphate) dehydrogenase; viologen accepting pyridine nucleotide oxidoreductase; vitamin K reductase; vitamin-K reductase): NADPH + H+ + MK-9 = NADP + MKH2-9
- ModelSEED rxn36890 (quinone reductase; DT-diaphorase; NAD(P)H dehydrogenase; NAD(P)H dehydrogenase (quinone); NAD(P)H menadione reductase; NAD(P)H-quinone dehydrogenase; NAD(P)H-quinone oxidoreductase; NAD(P)H2 dehydrogenase (quinone); NAD(P)H: (quinone-acceptor)oxidoreductase; NAD(P)H: menadione oxidoreductase; NAD(P)H:(quinone-acceptor) oxidoreductase; NAD(P)H:quinone oxidoreductase; NADH-menadione reductase; NQO1; NQOR-RXN.d.metaexp.CPD-12126_CPD-9720_NADP_NADPH; QR1; dehydrogenase, reduced nicotinamide adenine dinucleotide (phosphate, quinone); diaphorase; flavoprotein NAD(P)H-quinone reductase; menadione oxidoreductase; menadione reductase; naphthoquinone reductase; p-benzoquinone reductase; phylloquinone reductase; reduced NAD(P)H dehydrogenase; reduced nicotinamide-adenine dinucleotide (phosphate) dehydrogenase; viologen accepting pyridine nucleotide oxidoreductase; vitamin K reductase; vitamin-K reductase): NADPH + H+ + MK-9 = NADP + MKH2-9
